Organism: Candida tropicalis MYA 3404
Source: YEASTRACT+
Targets: 1 genes: 0 with DNA binding evidence, 1 with expression evidence, 0 with both
Sign: positive means that the factor raises the gene's expression

RT-PCR - wt vs TF mutant (indirect evidence; PMID 29030879). Strain MYA-3404. Condition: Growth on Lee's GlcNAc medium, pH 6.8, 6h-8h, 25.C. Genes negatively regulated (1):
CTRG_03710

Regulon: CTRG_03942 regulon
Systematic name: CTRG_03942
Product: Phr1p
